Reaction: octadecanoyl-CoA:NADP+ trans-2-oxidoreductase
KEGG reaction R07761

Equation:
(2E)-Octadecenoyl-CoA + NADPH + H+ <=> Stearoyl-CoA + NADP+

Compounds:
* NADPH (C00005, C21H30N7O17P3)
* NADP+ (C00006, C21H29N7O17P3)
* H+ (C00080, H)
* Stearoyl-CoA (C00412, C39H70N7O17P3S)
* (2E)-Octadecenoyl-CoA (C16218, C39H68N7O17P3S)

Substrate-product pairs:
* NADPH / NADP+ (RC00001)
* Stearoyl-CoA / (2E)-Octadecenoyl-CoA (RC00052)

Pathways:
* Biosynthesis of unsaturated fatty acids (map01040)
* Fatty acid metabolism (map01212)

Enzymes:
* very-long-chain enoyl-CoA reductase (EC 1.3.1.93)

Orthologs:
* very-long-chain enoyl-CoA reductase (TER, TSC13, K10258): human TECR; budding yeast TSC13; Arabidopsis CER10
